Automatic matches of the figure's words to Homo sapiens gene names (unchecked): FBP1, HMGB2, CTNNB1, GC, MMP2, CGAS

Caption: The role of HMGB2 in the development of the diseases. Roles of HMGB2 in tumor proliferation and metastasis: the protein can promote cancer cell proliferation by interacting with HOX10 [132]. It has been shown that HMGB2 mediates the Warburg effect by transcriptional regulation of the activity of glycolytic enzymes lactate dehydrogenase and fructose bisphosphatase 1 (FBP1) [71]. This provides the necessary energy for the proliferation of cancer cells. Moreover, HMGB2 can stimulate p53 or the Wnt/β-catenin pathway [175], activate the AKT signaling pathway through AKT phosphorylation and downregulate p21 and p27 expression in cervical cancer [50]. HMGB2 also plays an important role in the invasion and migration of tumor cells. Non-coding RNAs, including long non-coding RNAs (LncRNA) and microRNAs (miRNAs), are closely associated with HMGB2-mediated metastasis [105]. In Kaposi’s sarcoma (KS) induced by human immunodeficiency virus (HIV), HMGB2 is upregulated by miR-218-5p, mediated by vIRF1/p53 and vIRF1/Lnc-OI5P-AS1 [125]. miR-329 can downregulate HMGB2 expression within the β-catenin signaling pathway in melanoma, ultimately suppressing metastasis [133]. In aging, HMGB2 binds to the promoter region of the SASP gene and prevents the recruitment of heterochromatin protein 1α (HP1α), subsequently regulating the aging processes [123]. HMGB2 mechanically stabilizes the TOP1cc complex and subsequently enhances the binding between cGAS and dsDNA [101]. The HMGB2-dsDNA pathway is also reported to be stimulated by rRNA biogenesis. Inhibition of rRNA biogenesis can stabilize p53 and suppress HMGB2 expression in a p53-dependent manner [124]. Role of HMGB2 in drug resistance: HMGB2 can bind to platinum adducts on DNA and activate DNA repair system, leading to chemoresistance to cisplatin [100]. HMGB2 can bind to the SRC-1 steroid receptor coactivator, and then this complex binds to the DEAD-box helicase 18 promoter (DDX18), resulting in tamoxifen resistance [140]. It is known that miR-23b-3p can inhibit HMGB2-regulated autophagy and increase the sensitivity of gastric cancer (GC) cells to chemotherapy [206]. In addition, HMGB1/2 can increase the sensitivity of glioblastoma cells to temozolomide (TMZ) therapy by suppressing p53 and matrix metalloproteinase 2 (MMP2) [122]. HMGB2 downregulation is marked in yellow boxes, and upregulation is marked in blue boxes
Paper: Structure and Functions of HMGB2 Protein. Tatiana Starkova, et al. Int J Mol Sci. 2023 May;24(9). PMC10179549, F10
Pathway figure: HMGB2 in the development of the diseases
